ASCL4 (Homo sapiens): relations recorded in Comparative Toxicogenomics Database

ASCL4 is affected by benzo[a]pyrene [PMID 27901495]; bisphenol A [PMID 31601247]; deoxynivalenol [PMID 37419272]; paracetamol [PMID 22230336, 33387578].